Pathway: IMP biosynthesis via de novo pathway
Organism: Anaeromyxobacter sp. (strain K)

Class: Purine metabolism

Sub-pathway: 5-amino-1-(5-phospho-D-ribosyl)imidazole from N(2)-formyl-N(1)-(5-phospho-D-ribosyl)glycinamide
Step 1 of 2: Phosphoribosylformylglycinamidine synthase subunit PurL, gene purL (AnaeK_4346), UniProt B4UIX7, EC 6.3.5.3
  N(2)-formyl-N(1)-(5-phospho-beta-D-ribosyl)glycinamide + L-glutamine + ATP + H2O = 2-formamido-N(1)-(5-O-phospho-beta-D-ribosyl)acetamidine + L-glutamate + ADP + phosphate + H(+) [RHEA:17129]
  Location: Cytoplasm
  Evidence for the pathway: by sequence model
Step 2 of 2: Phosphoribosylformylglycinamidine cyclo-ligase, gene purM (AnaeK_2608), UniProt B4UGX9, EC 6.3.3.1
  2-formamido-N(1)-(5-O-phospho-beta-D-ribosyl)acetamidine + ATP = 5-amino-1-(5-phospho-beta-D-ribosyl)imidazole + ADP + phosphate + H(+) [RHEA:23032]
  Location: Cytoplasm
  Evidence for the pathway: by sequence model

Sub-pathway: 5-formamido-1-(5-phospho-D-ribosyl)imidazole-4-carboxamide from 5-amino-1-(5-phospho-D-ribosyl)imidazole-4-carboxamide (10-formyl THF route)
Step 1 of 1: Bifunctional purine biosynthesis protein PurH, gene purH (AnaeK_1391), UniProt B4UJ61, EC 2.1.2.3, 3.5.4.10
  (6R)-10-formyltetrahydrofolate + 5-amino-1-(5-phospho-beta-D-ribosyl)imidazole-4-carboxamide = 5-formamido-1-(5-phospho-D-ribosyl)imidazole-4-carboxamide + (6S)-5,6,7,8-tetrahydrofolate [RHEA:22192]
  IMP + H2O = 5-formamido-1-(5-phospho-D-ribosyl)imidazole-4-carboxamide [RHEA:18445]
  Evidence for the pathway: by sequence model

Sub-pathway: IMP from 5-formamido-1-(5-phospho-D-ribosyl)imidazole-4-carboxamide
Step 1 of 1: Bifunctional purine biosynthesis protein PurH, gene purH (AnaeK_1391), UniProt B4UJ61, EC 2.1.2.3, 3.5.4.10
  (6R)-10-formyltetrahydrofolate + 5-amino-1-(5-phospho-beta-D-ribosyl)imidazole-4-carboxamide = 5-formamido-1-(5-phospho-D-ribosyl)imidazole-4-carboxamide + (6S)-5,6,7,8-tetrahydrofolate [RHEA:22192]
  IMP + H2O = 5-formamido-1-(5-phospho-D-ribosyl)imidazole-4-carboxamide [RHEA:18445]
  Evidence for the pathway: by sequence model
